A KEGG ortholog group

## Pathways
* NOD-like receptor signaling pathway (map04621)

## Diseases
* Familial cold autoinflammatory syndrome (H02159)

## Functional classification
* KEGG Orthology (KO) > Brite Hierarchies > Protein families: signaling and cellular processes > Pattern recognition receptors
* Pattern recognition receptors > Cytoplasmic pattern recognition receptors > NOD-like receptors

Name of this ortholog: NACHT, LRR and PYD domains-containing protein 12
KEGG ortholog K20865
Symbol: NLRP12

## Genes in model organisms
* Homo sapiens (human): NLRP12
* Mus musculus (house mouse): Nlrp12
* Rattus norvegicus (rat): Nlrp12

## References
* Shami PJ et al. Identification and characterization of a novel gene that is upregulated in leukaemia cells by nitric oxide. Br J Haematol 112:138-47 (2001) doi:10.1046/j.1365-2141.2001.02491.x
